Tetrapyrrole biosynthesis and increased accumulation is a characteristic of malignant cells(–)
Core Canonical Pathways Involved in Developing Human Glioblastoma Multiforme (GBM). Somiranjan Ghosh, et al. Int J Sci Res Sci Eng Technol. ;3(1):458-465. PMC5432965, F4

Tetrapyrrole biosynthesis and increased accumulation is a characteristic of malignant cells(–). Therapeutic strategies have developed in targeting cancer cells by photodynamic therapy and killing these malignant cells by blocking tetrapyrrole biosynthesis and irreversible damage to the mitochondria where these reactions mostly occurs(ref). IPA analysis showed pathway of increased biosynthesis of tetrapyrrole compounds in GBM cells in contrast to normal Astrocytes ().

Candidate Homo sapiens genes, from OCR of the figure and alias matching: BCR
